hydroxyflavan (Homo sapiens): relations recorded in HumanCyc
These relations were computed from reaction records, so a cited paper may support only one of the underlying steps.

hydroxyflavan is produced from flavonol 3-O-beta-D-glucoside [PMID 12594539].